MNXR111290: reaction in the MetaNetX namespace

Reaction: phenol + boric acid = phenylboronic acid + O2
Not balanced or not checked.
Compounds:
- phenol (MNXM320; chebi:15882), C6H6O, charge 0, SMILES OC1=CC=CC=C1
- boric acid (MNXM730893; chebi:33118), H3BO3, charge 0, SMILES [H]OB(O[H])O[H]
- phenylboronic acid (MNXM727637; chebi:44923), C6H7BO2, charge 0, SMILES OB(O)C1=CC=CC=C1
- O2 (MNXM735438; chebi:15379), O2, charge 0, SMILES O=O
EC numbers: 1.14.-.-

The same reaction in each source database:
- KEGG R07697: Phenylboronic acid + Oxygen <=> Phenol + Boric acid
- ModelSEED rxn39851: O2 + 2 H+ + Phenylboronic acid = Phenol + Boric acid
